Candidate Homo sapiens genes, from OCR of the figure and alias matching: NLRP3, IL1B, FBXL2, BRCC3, GSDMD

Caption: A two-step mechanism of NLRP3 inflammasome activation. The priming is triggered by the activation of cytokines or PAMPs, such as LPS and IL-1β, leading to the transcriptional upregulation of NLRP3 inflammasome components, including NLRP3, pro-IL-1β, pro-IL-18, caspase 1, and the activation of NF-κB signaling pathway. Post-translational modifications (PTMs) in the priming signal maintain NLRP3 in an auto-suppressed inactive conformation before stimulation. The self-oligomerization of NLRP3 occurs and the downstream recruitment of ASC is achieved by PYD-PYD interaction. Subsequently, aggregated ASC recruits pro-caspase-1, resulting in the activation of caspase-1. IL-1β, IL-18, and GSDMD can be activated by activated caspase-1. Then, caspase-1 cleaves GSDMD to liberate gasdermin D N-terminal form (GSDMD N). The GSDMD N can form membrane pores to mediate the nonconventional release of IL-1β and IL-18 and triggers pyroptosis.
Paper: The Role of Inflammasome NLPR3 in the Development and Therapy of Periodontitis. Ying Zhao, et al. Int J Med Sci. 2022;19(10):1603-1614. PMC9515687, F3
Pathway figure: Inflammasome NLPR3 in the Development and Therapy of Periodontitis
